MNXR159413: 2-lysophosphatidylethanolamine O-acyl transferase (18:1(9Z)/16:0)

Reaction: Phosphatidylethanolamine(18:1(9Z)/16:0) (MNXM1093876) + CoA (MNXM727276) = hexadecanoyl-CoA (MNXM1106160) + 1-Oleoylglycerophosphoethanolamine (Delta 9) (MNXM9584)
Not balanced or not checked.

The same reaction in each source database:
- BiGG LPEAT_OLE_PALM_sn2_c (2-lysophosphatidylethanolamine O-acyl transferase (18:1(9Z)/16:0)): Coenzyme A + Phosphatidylethanolamine(18:1(9Z)/16:0) = Palmitoyl-CoA (n-C16:0CoA) + 1-Acyl-sn-glycero-3-phosphoethanolamine (n-C18:1)
